Caption: Changes of the levels of individual metabolite ratios and sets of metabolites in a LL–ML transition. A) Amounts of metabolites (nmol g−1 FW) involved in CCM, CBC (including ADPG), and photorespiratory pathway, B) ratios of metabolite amounts, and C) sum of C in CCM and sums of C and P in CBC (nmol C g−1 FW and nmol P g−1 FW). In C) metabolites summed for CCM were PEP, aspartate, pyruvate, and alanine (malate was not included because the active pool could not be defined). Data shown are means ± Sd (n = 4, except for time 0 s where n = 10). Significant differences (t-test) to time zero (i.e. ML) are indicated by stars (*P < 0.05; **P < 0.01; ***P < 0.001). Time is shown on a log scale. The colored boxes above the graphs indicate the segments used to perform additional t-tests (Supplementary Fig. S4B). The original data are provided in Supplementary Data Set 2. Further metabolite levels are shown in Supplementary Fig. S4A
Paper: Metabolite profiling reveals slow and uncoordinated adjustment of C4 photosynthesis to sudden changes in irradiance. Stéphanie Arrivault, et al. Plant Physiol. 2025 Nov;199(3). PMC12624396, F4
Pathway figure: Changes of the levels of individual metabolite ratios and sets of metabolites in a LL–ML transition
